A drug

Properties
- Formula: C20H18NO3S. Na
- Exact mass: 375.0905
- Mol weight: 375.42

Efficacy
- Antidiabetic, Peroxisome proliferator-activated receptor (PPAR) gamma agonist

Targets
- NR1C3 (PPARG)

Pathways of the targets
- PPAR signaling pathway (hsa03320)

Class
- Antidiabetic agent
- DG01685  Insulin sensitizer
- DG01795  PPAR gamma agonist
- DG01683  Thiazolidinedione type PPAR agonist
- DG02044  Hypoglycemic agent
- DG01683  Thiazolidinedione type PPAR agonist

This drug is Englitazone sodium (USAN).
KEGG drug D03996

Classification
- Drug groups > Antidiabetic agent > DG01685  Insulin sensitizer > DG01795  PPAR gamma agonist > DG01683  Thiazolidinedione type PPAR agonist
- Drug groups > Antidiabetic agent > DG02044  Hypoglycemic agent > DG01683  Thiazolidinedione type PPAR agonist
- Target-based classification of drugs > Nuclear receptors > Thyroid hormone like receptors > Peroxisome proliferator-activated receptor (PPAR) > NR1C3 (PPARG)

Comment
- Thiazolidinedione derivative

Cross-references
- CAS: 109229-57-4
- PubChem: 47205977
- LigandBox: D03996
